L-lysine biosynthesis via DAP pathway in Wolbachia pipientis wMel

Class: Amino-acid biosynthesis

Sub-pathway: (S)-tetrahydrodipicolinate from L-aspartate
Step 3 of 4: 4-hydroxy-tetrahydrodipicolinate synthase, gene dapA (WD_0775), UniProt Q73H02, EC 4.3.3.7
  L-aspartate 4-semialdehyde + pyruvate = (2S,4S)-4-hydroxy-2,3,4,5-tetrahydrodipicolinate + H2O + H(+) [RHEA:34171]
  Location: Cytoplasm
  Function: Catalyzes the condensation of (S)-aspartate-beta-semialdehyde [(S)-ASA] and pyruvate to 4-hydroxy-tetrahydrodipicolinate (HTPA).
  Evidence for the pathway: by sequence model
Step 4 of 4: 4-hydroxy-tetrahydrodipicolinate reductase, gene dapB (WD_0370), UniProt Q73I13, EC 1.17.1.8
  (S)-2,3,4,5-tetrahydrodipicolinate + NAD(+) + H2O = (2S,4S)-4-hydroxy-2,3,4,5-tetrahydrodipicolinate + NADH + H(+) [RHEA:35323]
  (S)-2,3,4,5-tetrahydrodipicolinate + NADP(+) + H2O = (2S,4S)-4-hydroxy-2,3,4,5-tetrahydrodipicolinate + NADPH + H(+) [RHEA:35331]
  Location: Cytoplasm
  Function: Catalyzes the conversion of 4-hydroxy-tetrahydrodipicolinate (HTPA) to tetrahydrodipicolinate.
  Evidence for the pathway: by sequence model

Sub-pathway: LL-2,6-diaminopimelate from (S)-tetrahydrodipicolinate (succinylase route)
Step 1 of 3: 2,3,4,5-tetrahydropyridine-2,6-dicarboxylate N-succinyltransferase, gene dapD (WD_0714), UniProt Q73H59, EC 2.3.1.117
  (S)-2,3,4,5-tetrahydrodipicolinate + succinyl-CoA + H2O = (S)-2-succinylamino-6-oxoheptanedioate + CoA [RHEA:17325]
  Location: Cytoplasm
  Evidence for the pathway: by sequence model
Step 3 of 3: Succinyl-diaminopimelate desuccinylase, gene dapE (WD_0788), UniProt Q73GZ0, EC 3.5.1.18
  N-succinyl-(2S,6S)-2,6-diaminopimelate + H2O = (2S,6S)-2,6-diaminopimelate + succinate [RHEA:22608]
  Cofactors: Zn(2+), Co(2+)
  Evidence for the pathway: by sequence model
